LINC-ROR (Homo sapiens): relations recorded in Comparative Toxicogenomics Database
Pathway Commons computed the links between genes from records about chemicals. Many just mean that two genes share a chemical or a treatment in the cited papers.

LINC-ROR changes the state of TFAP2A [PMID 36576707].
LINC-ROR has its expression controlled by NFE2L2 [PMID 32030632].
LINC-ROR is affected by 4,4'-sulfonyldiphenol [PMID 31601247]; 4-hydroxyestrone [PMID 25231996]; Arsenic Trioxide [PMID 32017938]; N-acetyl-L-cysteine [PMID 32017938, 32030632]; arsenite(3-) [PMID 32030632]; bisphenol A [PMID 31601247]; fulvestrant [PMID 31601247].